From feeding one to feeding many: hormone-induced changes in bodyweight homeostasis during pregnancy
From feeding one to feeding many: hormone-induced changes in bodyweight homeostasis during pregnancy. Rachael A Augustine, et al. J Physiol. 2008 Jan 15;586(Pt 2):387-397. PMC2375600, Figure 2

P = phosphorylation events. The three pathways discussed (MAPK/ERK, STAT3, PI3K/PKB) are highlighted in blue. The Jak/STAT3 pathway is the best characterized; LepR mediates signalling via the receptor-associated Jak2 tyrosine kinase, which phosphorylates the tyrosine residue Tyr1138 on the intracellular tail of the LepR. Phosphorylation of Tyr1138 recruits the cytoplasmic transcription factor STAT3, which is phosphorylated by Jak2. Phosphorylated STAT3 molecules form dimers, and translocate into the nucleus to activate gene transcription. Note, leptin can activate all three pathways, and recent work suggests that the PKB pathway is required for STAT-mediated signalling, possibly by phosphorylating and thereby inactivating FOXO1, which can otherwise act to inhibit STAT-mediated gene transcription.

Possible Homo sapiens genes, matched automatically to the figure's text: LEP, INS, STAT3, FOXO1
